diaminobutyryl-citryl-ethanolamino-alpha-ketoglutarate (cpd23480) in ModelSEED biochemistry

formula C17H23N3O12, charge -2, mass 463.0; SMILES [NH3+]C(CCNC(=O)CC(O)(CC(=O)OCCN1C(=O)CCC1(O)C(=O)[O-])C(=O)[O-])C(=O)[O-]; InChIKey VUKVSABSXJCFCP-UHFFFAOYSA-L

MetaCyc CPD-12580

Formed in:
- ATP + 2-Oxoglutarate + diaminobutyryl-citryl-ethanolamine <=> PPi + AMP + H+ + diaminobutyryl-citryl-ethanolamino-alpha-ketoglutarate (rxn21990)
Consumed in:
- ATP + 2-Oxoglutarate + diaminobutyryl-citryl-ethanolamino-alpha-ketoglutarate <=> PPi + AMP + H+ + achromobactin (rxn21992)